Schematic diagram of the molecular pathways activated in adipocytes upon limited nutrient delivery
Proline oxidase–adipose triglyceride lipase pathway restrains adipose cell death and tissue inflammation. D Lettieri Barbato, et al. Cell Death Differ. 2014 Jan;21(1):113-123. PMC3857628, F7

Schematic diagram of the molecular pathways activated in adipocytes upon limited nutrient delivery. Ageing is associated with reduced vascularization of visceral AT. Resident adipocytes suffer from limited nutrient delivery and metabolically adapt to this condition to prevent energetic catastrophe. Upon nutrient starvation ATGL upregulation is crucial in preventing adipocytes death and AT inflammation via the increase of mitochondrial lipid oxidation. ROS produced by mitochondrial proline oxidase are the upstream mediators of the FoxO1-dependent ATGL expression. ATGL represents a stress resistance mediator in adipocytes, restraining AT dysfunction typical of age-related metabolic disorders. AT, visceral adipose tissue; ATGL, adipose triglyceride lipase; CPT1b, carnitine palmitoyltransferase 1b; FoxO1, forkhead box protein O1; FoxO1RE, FoxO1-responsive element; OXPHOS, oxidative phosphorylation; pnpla2, patatin-like phospholipase domain containing 2; POX, proline oxidase; PRO, proline; P5C, pyrroline 5 carboxylate; ROS, reactive oxygen species; TG, triglycerides

Automatic matches of the figure's words to Homo sapiens gene names (unchecked): PNPLA2, FBN1, PYCR1
